Ortholog: phenylpropanoylacetyl-CoA synthase
KEGG ortholog K13233
Symbol: DCS
EC: 2.3.1.218

[Reactions catalysed]
- p-Coumaroyl-CoA + Malonyl-CoA <=> p-Coumaroyl-diketide-CoA + CoA + CO2 (R08805)
- Feruloyl-CoA + Malonyl-CoA <=> Feruloyl-diketide-CoA + CoA + CO2 (R08806)

[Pathways]
- Stilbenoid, diarylheptanoid and gingerol biosynthesis (map00945)
- Biosynthesis of secondary metabolites (map01110)

[Functional classification]
- KEGG Orthology (KO) > Brite Hierarchies > Protein families: metabolism > Polyketide biosynthesis proteins
- Enzymes > 2. Transferases > 2.3  Acyltransferases > 2.3.1  Transferring groups other than aminoacyl groups > 2.3.1.218  phenylpropanoylacetyl-CoA synthase
- Polyketide biosynthesis proteins > Polyketide synthase (PKS) > Type III PKS > Plant type

[References]
- Katsuyama Y et al. Curcuminoid biosynthesis by two type III polyketide synthases in the herb Curcuma longa. J Biol Chem 284:11160-70 (2009) doi:10.1074/jbc.M900070200
